Signed pathway graph from BioCarta. Organism: Homo sapiens.

- I-kappa-B-alpha/RELA/p50/ubiquitin promotes (+) protein ubiquitination (process); degradation (process)
- PIP2 activates or gives rise to (+) IP3; DAG
- IP3 activates or gives rise to (+) Ca2+
- Ca2+ activates or gives rise to (+) PKC
- PTPRC activates or gives rise to (+) FYN; LCK
- FYN activates or gives rise to (+) VAV1
- CaM/Ca ++ is a complex of CaM, Ca2+
- CaM/Ca ++ activates or gives rise to (+) Calcineurin
- FK506 activates or gives rise to (+) Calcineurin
- GAP activates or gives rise to (+) HRAS
- PTPN7 activates or gives rise to (+) MAPK3
- RELA/p50 activates or gives rise to (+) RELA/p50
- RELA/p50 promotes (+) degradation (process)
- TCR-CD3/MHC II/CD4 is a complex of CD4, MHC class II, TCR-CD3
- TCR-CD3/MHC II/CD4/LCK is a complex of LCK, TCR-CD3/MHC II/CD4
- TCR-CD3/MHC II/CD4/LCK/ZAP70 is a complex of ZAP70, TCR-CD3/MHC II/CD4/LCK
- TCR-CD3/MHC II/CD4/LCK/ZAP70 activates or gives rise to (+) LAT; VAV1
- LAT activates or gives rise to (+) PLCG1; SHC/GRB2/SOS-1
- SHC/GRB2/SOS-1 activates or gives rise to (+) GDP
- PLCG1 activates or gives rise to (+) DAG
- DAG activates or gives rise to (+) PKC
- PKC promotes (+) protein ubiquitination (process)
- neoral (tn) activates or gives rise to (+) Calcineurin
- Calcineurin activates or gives rise to (+) NFATc
- NFATc activates or gives rise to (+) NFATc
- p50/RELA/I-kappa-B-alpha promotes (+) protein ubiquitination (process)
- MAPK3 activates or gives rise to (+) ELK1; FOS; MAPK3
- RAC1 activates or gives rise to (+) RAC1; GDP; MAP3K1
- MAP3K1 activates or gives rise to (+) MAP2K4
- MAP2K4 activates or gives rise to (+) MAPK8
- MAPK8 activates or gives rise to (+) JUN
- AP-1 is a complex of FOS, JUN
- MAP2K1 activates or gives rise to (+) MAPK3
- PI3K activates or gives rise to (+) VAV1
- VAV1 activates or gives rise to (+) GDP
- RAF1 activates or gives rise to (+) MAP2K1
- HRAS activates or gives rise to (+) RAF1; HRAS; GDP; GTP; PI3K
- GTP activates or gives rise to (+) RAC1; HRAS; GDP
- GDP activates or gives rise to (+) GTP; HRAS

Genes (25): CALM3, CD4, ELK1, FOS, FYN, GRB2, HRAS, JUN, LAT, LCK, MAP2K1, MAP2K4, MAP3K1, MAPK3, MAPK8, NFATC1, PLCG1, PRRT2, PTPN7, PTPRC, RAC1, RAF1, RELA, VAV1, ZAP70

Pathway: t cell receptor signaling pathway